Angiotensin II Type 1 Receptor-Associated Protein Attenuates Angiotensin II-Mediated Inhibition of the Renal Outer Medullary Potassium Channel in Collecting Duct Cells
The Angiotensin II Type 1 Receptor-Associated Protein Attenuates Angiotensin II-Mediated Inhibition of the Renal Outer Medullary Potassium Channel in Collecting Duct Cells. Juliano Zequini Polidoro, et al. Front Physiol. 2021;12:642409. PMC8160308, F6

Schematic representation of ATRAP-mediated actions on c-Src phosphorylation status, ROMK expression at the plasma membrane, and ROMK activity. M-1 cells overexpressing control LacZ protein has a decreased K+ conductance after Ang II treatment, an effect that was associated with lower expression of ROMK at the plasma membrane and induction of c-Src phosphorylation, the classical signaling pathway for ROMK inhibition by Ang II. Conversely, M-1 cells overexpressing the ATRAP do not show significant decreases in K+ conductance after Ang II treatment and plasma membrane ROMK expression, which was also associated with a blunted response of c-Src phosphorylation.

Automatic matches of the figure's words to Homo sapiens gene names (unchecked): ANGPT2, VPS51, AGTR1, ATM, SLC33A1, PGR-AS1, SRC, KCNJ1, AGTRAP
